Lipoprotein biosynthesis (N-acyl transfer) in Escherichia coli O6:H1 (strain CFT073 / ATCC 700928 / UPEC)

Class: Protein modification

Member: Apolipoprotein N-acyltransferase, gene lnt (c0742), UniProt Q8FJY4, EC 2.3.1.269
  N-terminal S-1,2-diacyl-sn-glyceryl-L-cysteinyl-[lipoprotein] + a glycerophospholipid = N-acyl-S-1,2-diacyl-sn-glyceryl-L-cysteinyl-[lipoprotein] + a 2-acyl-sn-glycero-3-phospholipid + H(+) [RHEA:48228] PMID:28698362
  Location: Cell inner membrane; Multi-pass membrane protein
  Evidence for the pathway: by sequence model
